MNXR172892: tryptophan 2,3-dioxygenase

Reaction: Tryptophan 2,3-dioxygenase (MNXM1100216) + Fe(2+) (MNXM1370983) + heme b (MNXM249) + indole-3-propanoate (MNXM57347) = Enzyme-ferrous Fe(II) heme-Indolepropionic acid complex (MNXM1100220)
Not balanced or not checked.
EC numbers: 1.13.11.11 (tryptophan 2,3-dioxygenase)

The same reaction in each source database:
- SABIO-RK 15118: Fe2+ + Heme + Indole-3-propionic acid + Tryptophan 2,3-dioxygenase = Enzyme-ferrous Fe(II) heme-Indolepropionic acid complex
